Text mining of the figure suggests these Homo sapiens genes: CRTC2, ACTG1, ACTA1, ACTA2, ACTC1, ACTB, ACTG2

Caption: Schematic diagram of RasC-mediated signaling pathways that control chemotaxis. The chemoattractant cAMP signals through the G protein–coupled receptor cAR1 to RasC, leading to TORC2-mediated activation of PKBR1 and PKBA. The activation of PKBA also depends on recruitment to PIP3. Together, the two PKBs phosphorylate a series of substrates and play a critical role in ACA activation, actin polymerization, and chemotaxis. The graphs to the left schematically illustrate the kinetics of G protein α and βγ subunits dissociation, RasC activation, PKB phosphorylation, PKB substrate phosphorylation, and chemotactic responses. The red line shows the typical wild-type responses that are rapidly shut off during persistent stimulation. The green line shows the responses in cells in which the inhibitory signal indicated by (⊥) is bypassed by RasCQ62L.
Paper: Ras-mediated activation of the TORC2–PKB pathway is critical for chemotaxis. Huaqing Cai, et al. J Cell Biol. 2010 Jul 26;190(2):233-245. PMC2930282, Figure 9
Pathway figure: Schematic diagram of RasC-mediated signaling pathways that control chemotaxis
